NSUN2/ALYREF/LGR4 signaling axis promotes cisplatin resistance in ovarian cancer by activating the Wnt/Beta-catenin pathway through m⁵C-dependent stabilization of LGR4 mRNA
Multi-omics analysis reveals that ALYREF-mediated m5C modification promotes platinum resistance in ovarian cancer via the NSUN2/ALYREF/LGR4 axis. Shimin Yang, et al. Cell Death Dis. 2026 Dec;17(1). PMC12827963, F8

A This schematic illustrates that NSUN2-mediated m⁵C modification of LGR4 mRNA is recognized and bound by ALYREF, which enhances the stability and nuclear export of LGR4 transcripts. B Increased LGR4 protein expression subsequently activates β-catenin signaling, resulting in β-catenin accumulation and downstream activation of the Wnt/β-catenin pathway. C Activation of this signaling cascade ultimately leads to enhanced cisplatin resistance in ovarian cancer. Solid arrows represent activation events, dotted arrows indicate potential intermediate processes, and yellow arrows denote upregulated molecular changes

Automatic matches of the figure's words to Homo sapiens gene names (unchecked): LGR4, CTNNB1, ALYREF, NSUN2
